NC 174
Mus musculus, Comparative Toxicogenomics Database, MeSH C083643

Interactions in context:
- GNAT3 protein affects the susceptibility to NC 174 (PMID 16740645)
